Reaction: 2 Reduced flavin (MNXM728242) + 2 O2 (MNXM735438) + (2S)-naringenin (MNXM738152) = 2 Flavin (MNXM729101) + (2S)-dihydrotricetin (MNXM739729) + 2 H2O (WATER)
Not balanced or not checked.
Compounds:
- Reduced flavin (MNXM728242; seedM:cpd21035), C12H11N4O2*, charge 0, SMILES [*]N1C2=CC(C)=C(C)C=C2NC2C(=O)NC(=O)N=C21
- O2 (MNXM735438; chebi:15379), O2, charge 0, SMILES O=O
- (2S)-naringenin (MNXM738152; chebi:17846), C15H12O5, charge 0, SMILES O=C1C[C@@H](C2=CC=C(O)C=C2)OC2=CC(O)=CC(O)=C12
- Flavin (MNXM729101; seedM:cpd11630), C12H9N4O2*, charge 0, SMILES [*]N1C2=CC(C)=C(C)C=C2N=C2C(=O)NC(=O)N=C21
- (2S)-dihydrotricetin (MNXM739729; chebi:48026), C15H12O7, charge 0, SMILES O=C1C[C@@H](C2=CC(O)=C(O)C(O)=C2)OC2=C1C(O)=CC(O)=C2
- H2O (WATER; mnx:WATER), H2O, charge 0, SMILES [H]O[H]

The same reaction in each source database:
- ModelSEED: 2 O2 + Naringenin + 2 Reduced flavin = 2 H2O + 2 H+ + Dihydrotricetin + 2 Flavin

Names: naringenin 3',5'-hydroxylase; flavonoid 3',5'-hydroxylase
EC numbers: 1.14.14.81 (flavonoid 3',5'-hydroxylase)
Source identifiers: ModelSEED rxn43916
MetaNetX MNXR185431
